# Serine/threonine protein phosphatase (gene PPP6C, UniProt Q2KIC7, BMDBP00690)

Organism: Bos taurus
Type: enzyme
General function: Signal transduction mechanisms

## Associated metabolites
Iron